A KEGG ortholog group

## Reactions catalysed
- D-Galactaro-1,4-lactone <=> 5-Dehydro-4-deoxy-D-glucarate (R10847)

## Pathways
- Ascorbate and aldarate metabolism (map00053)
- Metabolic pathways (map01100)

## Functional classification
- Enzymes > 5. Isomerases > 5.5  Intramolecular lyases > 5.5.1  Intramolecular lyases (only sub-subclass identified to date) > 5.5.1.27  this ortholog

This ortholog is D-galactarolactone cycloisomerase.
KEGG ortholog K18983
Symbol: gci
EC: 5.5.1.27

## Cross-references
- COG: COG4948

## References
- Bouvier JT et al. Galactaro delta-lactone isomerase: lactone isomerization by a member of the amidohydrolase superfamily. Biochemistry 53:614-6 (2014) doi:10.1021/bi5000492
